MNXR188066: reaction in the MetaNetX namespace

Reaction: 2 Reduced flavin (MNXM728242) + 2 O2 (MNXM735438) + 11-hydroxyferruginol (MNXM745645) = 2 Flavin (MNXM729101) + 11-hydroxysugiol (MNXM745658) + 3 H2O (WATER)
Not balanced or not checked.
Compounds:
- Reduced flavin (MNXM728242; seedM:cpd21035), C12H11N4O2*, charge 0, SMILES [*]N1C2=CC(C)=C(C)C=C2NC2C(=O)NC(=O)N=C21
- O2 (MNXM735438; chebi:15379), O2, charge 0, SMILES O=O
- 11-hydroxyferruginol (MNXM745645; chebi:138942), C20H30O2, charge 0, SMILES CC(C)C1=C(O)C(O)=C2C(=C1)CC[C@H]1C(C)(C)CCC[C@]21C
- Flavin (MNXM729101; seedM:cpd11630), C12H9N4O2*, charge 0, SMILES [*]N1C2=CC(C)=C(C)C=C2N=C2C(=O)NC(=O)N=C21
- 11-hydroxysugiol (MNXM745658; chebi:138962), C20H28O3, charge 0, SMILES CC(C)C1=CC2=C(C(O)=C1O)[C@@]1(C)CCCC(C)(C)[C@@H]1CC2=O
- H2O (WATER; mnx:WATER), H2O, charge 0, SMILES [H]O[H]

The same reaction in each source database:
- ModelSEED rxn48551: 2 O2 + 2 Reduced flavin + 11-hydroxyferruginol = 3 H2O + 2 H+ + 2 Flavin + 11-hydroxysugiol
